Chorismate biosynthesis in Aspergillus terreus (strain NIH 2624 / FGSC A1156)

Class: Metabolic intermediate biosynthesis

Sub-pathway: chorismate from D-erythrose 4-phosphate and phosphoenolpyruvate
Step 2 of 7: Pentafunctional AROM polypeptide, gene aroM, UniProt Q0D0F3, EC 4.2.3.4, 2.5.1.19, 2.7.1.71, 4.2.1.10, 1.1.1.25
  7-phospho-2-dehydro-3-deoxy-D-arabino-heptonate = 3-dehydroquinate + phosphate [RHEA:21968]
  3-dehydroquinate = 3-dehydroshikimate + H2O [RHEA:21096]
  shikimate + NADP(+) = 3-dehydroshikimate + NADPH + H(+) [RHEA:17737]
  shikimate + ATP = 3-phosphoshikimate + ADP + H(+) [RHEA:13121]
  3-phosphoshikimate + phosphoenolpyruvate = 5-O-(1-carboxyvinyl)-3-phosphoshikimate + phosphate [RHEA:21256]
  Cofactors: Zn(2+)
  Location: Cytoplasm
  Function: The AROM polypeptide catalyzes 5 consecutive enzymatic reactions in prechorismate polyaromatic amino acid biosynthesis.
  Evidence for the pathway: by sequence model
Step 3 of 7: Pentafunctional AROM polypeptide, gene aroM, UniProt Q0D0F3, EC 4.2.3.4, 2.5.1.19, 2.7.1.71, 4.2.1.10, 1.1.1.25
  7-phospho-2-dehydro-3-deoxy-D-arabino-heptonate = 3-dehydroquinate + phosphate [RHEA:21968]
  3-dehydroquinate = 3-dehydroshikimate + H2O [RHEA:21096]
  shikimate + NADP(+) = 3-dehydroshikimate + NADPH + H(+) [RHEA:17737]
  shikimate + ATP = 3-phosphoshikimate + ADP + H(+) [RHEA:13121]
  3-phosphoshikimate + phosphoenolpyruvate = 5-O-(1-carboxyvinyl)-3-phosphoshikimate + phosphate [RHEA:21256]
  Cofactors: Zn(2+)
  Location: Cytoplasm
  Function: The AROM polypeptide catalyzes 5 consecutive enzymatic reactions in prechorismate polyaromatic amino acid biosynthesis.
  Evidence for the pathway: by sequence model
Step 4 of 7: Pentafunctional AROM polypeptide, gene aroM, UniProt Q0D0F3, EC 4.2.3.4, 2.5.1.19, 2.7.1.71, 4.2.1.10, 1.1.1.25
  7-phospho-2-dehydro-3-deoxy-D-arabino-heptonate = 3-dehydroquinate + phosphate [RHEA:21968]
  3-dehydroquinate = 3-dehydroshikimate + H2O [RHEA:21096]
  shikimate + NADP(+) = 3-dehydroshikimate + NADPH + H(+) [RHEA:17737]
  shikimate + ATP = 3-phosphoshikimate + ADP + H(+) [RHEA:13121]
  3-phosphoshikimate + phosphoenolpyruvate = 5-O-(1-carboxyvinyl)-3-phosphoshikimate + phosphate [RHEA:21256]
  Cofactors: Zn(2+)
  Location: Cytoplasm
  Evidence for the pathway: by sequence model
Step 5 of 7: Pentafunctional AROM polypeptide, gene aroM, UniProt Q0D0F3, EC 4.2.3.4, 2.5.1.19, 2.7.1.71, 4.2.1.10, 1.1.1.25
  7-phospho-2-dehydro-3-deoxy-D-arabino-heptonate = 3-dehydroquinate + phosphate [RHEA:21968]
  3-dehydroquinate = 3-dehydroshikimate + H2O [RHEA:21096]
  shikimate + NADP(+) = 3-dehydroshikimate + NADPH + H(+) [RHEA:17737]
  shikimate + ATP = 3-phosphoshikimate + ADP + H(+) [RHEA:13121]
  3-phosphoshikimate + phosphoenolpyruvate = 5-O-(1-carboxyvinyl)-3-phosphoshikimate + phosphate [RHEA:21256]
  Cofactors: Zn(2+)
  Location: Cytoplasm
  Function: The AROM polypeptide catalyzes 5 consecutive enzymatic reactions in prechorismate polyaromatic amino acid biosynthesis.
  Evidence for the pathway: by sequence model
Step 6 of 7: Pentafunctional AROM polypeptide, gene aroM, UniProt Q0D0F3, EC 4.2.3.4, 2.5.1.19, 2.7.1.71, 4.2.1.10, 1.1.1.25
  7-phospho-2-dehydro-3-deoxy-D-arabino-heptonate = 3-dehydroquinate + phosphate [RHEA:21968]
  3-dehydroquinate = 3-dehydroshikimate + H2O [RHEA:21096]
  shikimate + NADP(+) = 3-dehydroshikimate + NADPH + H(+) [RHEA:17737]
  shikimate + ATP = 3-phosphoshikimate + ADP + H(+) [RHEA:13121]
  3-phosphoshikimate + phosphoenolpyruvate = 5-O-(1-carboxyvinyl)-3-phosphoshikimate + phosphate [RHEA:21256]
  Cofactors: Zn(2+)
  Location: Cytoplasm
  Function: The AROM polypeptide catalyzes 5 consecutive enzymatic reactions in prechorismate polyaromatic amino acid biosynthesis.
  Evidence for the pathway: by sequence model
